Pseudoephedrine hydrochloride (USP)
KEGG drug D00485
Also called: Sudafed (TN)

Properties
* Formula: C10H15NO. HCl
* Exact mass: 201.0920
* Mol weight: 201.69

Efficacy
* Vasoconstrictor, Adrenergic receptor agonist

Targets
* ADRA1
* ADRA2
* ADRB

Pathways of the targets
* Neuroactive ligand-receptor interaction (hsa04080)
* Vascular smooth muscle contraction (hsa04270)

Class
* Cardiovascular agent
* DG01456  Adrenergic receptor agonist

Classification
* Anatomical Therapeutic Chemical (ATC) classification > R RESPIRATORY SYSTEM > R01 NASAL PREPARATIONS > R01B NASAL DECONGESTANTS FOR SYSTEMIC USE > R01BA Sympathomimetics > R01BA02 Pseudoephedrine
* Classification of Japanese OTC drugs > Agents for otolaryngologic use > 69 Oral medicine for nasal inflammation
* Risk category of Japanese OTC drugs > Designated second-class OTC drugs > Inorganic and organic chemicals > Pseudoephedrine
* Risk category of Japanese OTC drugs > Second-class OTC drugs > Inorganic and organic chemicals > Pseudoephedrine
* Drug groups > Cardiovascular agent > DG01456  Adrenergic receptor agonist > DG01042  Pseudoephedrine
* Target-based classification of drugs > G Protein-coupled receptors > Rhodopsin family > Adrenaline > ADRA1
* Target-based classification of drugs > G Protein-coupled receptors > Rhodopsin family > Adrenaline > ADRA2
* Target-based classification of drugs > G Protein-coupled receptors > Rhodopsin family > Adrenaline > ADRB
* Rx-to-OTC switch list in the USA [br08315.html]

Comment
* ATC code: R01BA02
* Chemical structure group: DG01042
* Product (mixture): D10252<JP> D11647<US>

Cross-references
* CAS: 345-78-8
* PubChem: 7847551
* ChEBI: 8604
* LigandBox: D00485
* J-GLOBAL: J364.873G
